Gene set: GL1/GL3_CONFIRMED
Species: Arabidopsis thaliana
Database: PlantGSEA
Description: Confirmed target genes of transcription factor: GL1/GL3

Confirmed target genes of transcription factor: GL1/GL3 according to Yilmaz et al: AGRIS: the Arabidopsis Gene Regulatory Information Server, an update. Nucleic acids research 2011, 39(Database issue):D1118-1122
Authors: Xijin Ge
Collection: TF

Genes (18):
- CPL3
- TRY (Homeodomain-like superfamily protein)
- CPC (Homeodomain-like superfamily protein)
- MYBL2 (MYB-like 2)
- ETC1 (Homeodomain-like superfamily protein)
- ATMYC1 (basic helix-loop-helix (bHLH) DNA-binding superfamily protein)
- RBR1 (retinoblastoma-related 1)
- GL2 (HD-ZIP IV family of homeobox-leucine zipper protein with lipid-binding START domain-containing protein)
- SIM (cyclin-dependent protein kinase inhibitor)
- AT3G50790 (esterase/lipase/thioesterase family protein)
- PyrD (Cytidine/deoxycytidylate deaminase family protein)
- KIS (tubulin folding cofactor A (KIESEL))
- AT5G28350 (Quinoprotein amine dehydrogenase, beta chain-like; RIC1-like guanyl-nucleotide exchange factor)
- AT3G50800 (uncharacterized protein)
- ARP7 (actin-related protein 7)
- KCS10 (3-ketoacyl-CoA synthase 10)
- SCL8 (SCARECROW-like 8)
- TTG2 (WRKY family transcription factor family protein)
